# acyl carrier protein
KEGG ortholog K02078
Symbol: acpP, acpM

[Reactions catalysed]
Anthraniloyl-CoA + 2 Malonyl-CoA <=> 2-Methylquinolin-4-ol + 3 CO2 + 3 CoA (R12049)

[Pathways]
Biosynthesis of various antibiotics (map00998)
Metabolic pathways (map01100)
Biosynthesis of secondary metabolites (map01110)

[Modules]
Aurachin biosynthesis, anthranilate => aurachin A (M00848)
Meromycolic acid biosynthesis, initiation and elongation FAS II (KasA) (M00885)
Meromycolic acid biosynthesis, initiation and elongation FAS II (KasA and KasB) (M00886)

[Genes in model organisms]
Escherichia coli K-12 MG1655: acpP
Bacillus subtilis subsp. subtilis 168: acpP
Mycobacterium tuberculosis H37Rv: mbtL, acpM
Pseudomonas aeruginosa PAO1: PA1869, acpP, PA3334
Synechocystis sp. PCC 6803: acp

[Cross-references]
COG: COG0236
GO: 0000036

[References]
Misra A et al. Catalysis and mechanism of malonyl transferase activity in type II fatty acid biosynthesis acyl carrier proteins. Mol Biosyst 5:651-9 (2009) doi:10.1039/b820420a
Kremer L et al. Biochemical characterization of acyl carrier protein (AcpM) and malonyl-CoA:AcpM transacylase (mtFabD), two major components of Mycobacterium tuberculosis fatty acid synthase II. J Biol Chem 276:27967-74 (2001) doi:10.1074/jbc.M103687200
